L-lysine biosynthesis via DAP pathway in Shewanella sp. (strain ANA-3)

Class: Amino-acid biosynthesis

Sub-pathway: (S)-tetrahydrodipicolinate from L-aspartate
Step 3 of 4: 4-hydroxy-tetrahydrodipicolinate synthase, gene dapA (Shewana3_1656), UniProt A0KVS0, EC 4.3.3.7
  L-aspartate 4-semialdehyde + pyruvate = (2S,4S)-4-hydroxy-2,3,4,5-tetrahydrodipicolinate + H2O + H(+) [RHEA:34171]
  Location: Cytoplasm
  Evidence for the pathway: by sequence model
Step 4 of 4: 4-hydroxy-tetrahydrodipicolinate reductase, gene dapB (Shewana3_0966), UniProt A0KTT2, EC 1.17.1.8
  (S)-2,3,4,5-tetrahydrodipicolinate + NAD(+) + H2O = (2S,4S)-4-hydroxy-2,3,4,5-tetrahydrodipicolinate + NADH + H(+) [RHEA:35323]
  (S)-2,3,4,5-tetrahydrodipicolinate + NADP(+) + H2O = (2S,4S)-4-hydroxy-2,3,4,5-tetrahydrodipicolinate + NADPH + H(+) [RHEA:35331]
  Location: Cytoplasm
  Evidence for the pathway: by sequence model

Sub-pathway: LL-2,6-diaminopimelate from (S)-tetrahydrodipicolinate (succinylase route)
Step 1 of 3: 2,3,4,5-tetrahydropyridine-2,6-dicarboxylate N-succinyltransferase, gene dapD (Shewana3_2818), UniProt A0KZ26, EC 2.3.1.117
  (S)-2,3,4,5-tetrahydrodipicolinate + succinyl-CoA + H2O = (S)-2-succinylamino-6-oxoheptanedioate + CoA [RHEA:17325]
  Location: Cytoplasm
  Evidence for the pathway: by sequence model
Step 3 of 3: Succinyl-diaminopimelate desuccinylase, gene dapE (Shewana3_1912), UniProt A0KWH4, EC 3.5.1.18
  N-succinyl-(2S,6S)-2,6-diaminopimelate + H2O = (2S,6S)-2,6-diaminopimelate + succinate [RHEA:22608]
  Cofactors: Zn(2+), Co(2+)
  Function: Catalyzes the hydrolysis of N-succinyl-L,L-diaminopimelic acid (SDAP), forming succinate and LL-2,6-diaminopimelate (DAP), an intermediate involved in the bacterial biosynthesis of lysine and meso-diaminopimelic acid, an essential component of bacterial cell walls.
  Evidence for the pathway: by sequence model

Sub-pathway: DL-2,6-diaminopimelate from LL-2,6-diaminopimelate
Step 1 of 1: Diaminopimelate epimerase, gene dapF (Shewana3_0391), UniProt A0KS65, EC 5.1.1.7
  (2S,6S)-2,6-diaminopimelate = meso-2,6-diaminopimelate [RHEA:15393]
  Location: Cytoplasm
  Evidence for the pathway: by sequence model
